Regulated entity: Vps34 Complex I
Type: complex
Organism: Homo sapiens
Identifier: SIGNOR-C242
Members: BECN1, ATG14, PIK3C3, PIK3R4

Curated causal relations that act on it:
1. PAQR3 (Progestin and adipoQ receptor family member 3) up-regulates the activity of Vps34 Complex I (complex) by binding.
  Evidence (PMID 26834238; Homo sapiens, HEK-293 cell): Firstly, PAQR3 functions as a scaffold protein that facilitates the formation of ATG14L- but not UVRAG-linked VPS34 complex, leading to elevated capacity of PI(3)P generation ahead of starvation signals. Secondly, AMPK phosphorylates PAQR3 at threonine 32 and switches on PI(3)P production to initiate autophagosome formation swiftly after glucose starvation.
2. NRBF2 (Nuclear receptor-binding factor 2) down-regulates the activity of Vps34 Complex I (complex) by binding; regulator modified by phosphorylation:Ser113;Ser120.
  Evidence (PMID 24785657; Homo sapiens, U2-OS cell): We have now identified NRBF2 (nuclear receptor-binding factor 2) as a new member of Vps34 Complex I. NRBF2 binds to complexes that include Vps34, Vps15, Beclin-1 and ATG-14L, but not the Vps34 Complex II component UVRAG (UV radiation resistance-associated gene). NRBF2 directly interacts with Vps15 via the Vps15 WD40 domain as well as other regions of Vps15. Thus NRBF2 plays a critical role in the induction of starvation-induced autophagy as a specific member of Vps34 Complex I.
3. ATG14 (Beclin 1-associated autophagy-related key regulator) is a component of Vps34 Complex I (complex).
  Evidence (PMID 30397185; in vitro): PtdIns3P recruits specific recognition modules that are common in protein-sorting pathways, such as autophagy and endocytic sorting. It is best characterized in two heterotetramers, complexes I and II. Complex I is composed of VPS34, VPS15, Beclin 1, and autophagy-related gene (ATG)14L, whereas complex II replaces ATG14L with UVRAG.  Complexes I and II are critical for early events in autophagy and endocytic sorting, respectively.
4. BECN1 (Beclin-1) is a component of Vps34 Complex I (complex).
  Evidence (PMID 30397185; in vitro): PtdIns3P recruits specific recognition modules that are common in protein-sorting pathways, such as autophagy and endocytic sorting. It is best characterized in two heterotetramers, complexes I and II. Complex I is composed of VPS34, VPS15, Beclin 1, and autophagy-related gene (ATG)14L, whereas complex II replaces ATG14L with UVRAG.  Complexes I and II are critical for early events in autophagy and endocytic sorting, respectively.
5. PIK3C3 (Phosphatidylinositol 3-kinase catalytic subunit type 3) is a component of Vps34 Complex I (complex).
  Evidence (PMID 30397185; in vitro): PtdIns3P recruits specific recognition modules that are common in protein-sorting pathways, such as autophagy and endocytic sorting. It is best characterized in two heterotetramers, complexes I and II. Complex I is composed of VPS34, VPS15, Beclin 1, and autophagy-related gene (ATG)14L, whereas complex II replaces ATG14L with UVRAG.  Complexes I and II are critical for early events in autophagy and endocytic sorting, respectively.
6. PIK3R4 (Phosphoinositide 3-kinase regulatory subunit 4) is a component of Vps34 Complex I (complex).
  Evidence (PMID 30397185; in vitro): PtdIns3P recruits specific recognition modules that are common in protein-sorting pathways, such as autophagy and endocytic sorting. It is best characterized in two heterotetramers, complexes I and II. Complex I is composed of VPS34, VPS15, Beclin 1, and autophagy-related gene (ATG)14L, whereas complex II replaces ATG14L with UVRAG.  Complexes I and II are critical for early events in autophagy and endocytic sorting, respectively.